D-sorbitol biosynthesis I

Organisms with evidence: Malus domestica
Source: PlantCyc 17.0

Reaction steps:
1. β-D-fructofuranose 6-phosphate <=> α-D-glucose 6-phosphate (EC 5.3.1.9; PGLUCISOM-RXN)
   enzyme: glucose-6-phosphate isomerase [Spinacia oleracea], encoded by GPIS; evidence: PMID 9651529. Note: Higher plants have two isoforms of glucose-6-phosphate isomerase, a cytosolic enzyme and a chloroplast enzyme. Both have been purified from spinach. The protein sequences were used to clone the corresponding cDNAs.
   enzyme: phosphoglucose isomerase [Arabidopsis thaliana], encoded by PGI1 (AT4G24620); evidence: PMID 10806248. Note: An Arabidopsis mutant (pgi1-1) with a missense mutation of the PGI1 gene has a reduced plastidic phosphoglucose isomerase (PGI) activity representing only 6.5% of that of the wild-type. The mutant is deficient in starch synthesis.
   enzyme: phosphoglucose isomerase [Musa acuminata], gene not recorded; evidence: PMID 11758906. Note: A protein with phosphoglucose isomerase activity was partially purified from the pulp of peeled banana Musa acuminata fruits. In fact, the purification procedure revealed two pools with the same activity. Those pools were named Pool Sephacryl 1 (PGI1) and Pool Sephacryl 2 (PGI2), and represent protein fraction of higher and lower ionic strength, respectively. PGI1 has an pI value of 5.15. The activities of both pools are relatively similar (in the 700-900 μmol glucose 6-phosphate.h^-1 range) but differ in terms of heat-resistance, with PGI1 being most heat-resistant (70% of original activity remains after 10 min at 56°C).
   enzyme: phosphoglucose isomerase [Musa acuminata], gene not recorded; evidence: PMID 11758906. Note: A protein with phosphoglucose isomerase activity was partially purified from the pulp of peeled banana Musa acuminata fruits. In fact, the purification procedure revealed two pools with the same activity. Those pools were named Pool Sephacryl 1 (PGI1) and Pool Sephacryl 2 (PGI2), and represent protein fraction of higher and lower ionic strength, respectively. PGI2 has an pI value of 6.41. The activities of both pools are relatively similar (in the 700-900 μmol glucose 6-phosphate.h^-1 range) but differ in terms of heat-resistance, with PGI2 being least heat-resistant (30% of original activity remains after 10 min at 56°C).
   enzyme: phosphohexose isomerase [Triticum aestivum], gene not recorded; inhibited by Hg2+, D-gluconate 6-phosphate (competitive), Ni2+, Zn2+, D-ribose 5-phosphate (competitive), D-ribulose 5-phosphate (competitive), Sr2+, Cd2+; evidence: PMID 2341161. Note: An amyloplastic protein with phosphohexose isomerase activity was partially purified from the immature endosperm of wheat (Triticum aestivum) grains collected 26 days after anthesis. The enzyme was purified 133-fold, and its kinetic characteristics were determined. Although the enzyme showed a pH optimum around 8.6, it retained a relatively high activity upto pH 10.0. The enzyme displayed typical hyperbolical kinetics with both β-D-glucose 6-phosphate and β-D-fructofuranose 6-phosphate. pH affected the Km (F6P): whereas the Km (F6P) remained the same at pH 7.0 and 8.6, its value was much higher (390 μM) at pH 9.5. The purified enzyme was stable at 4 C for more than a month and did not lost any activity when incubated at 40 C for 15 min, but lost 50% activity at 55 C. The F6P/G6P ratio was determined as approximately 3:1, suggesting that this enzyme is involved in starch biosynthesis. A number of inhibitors were tested, out of which only D-gluconate 6-phosphate (Ki 180 μM), D-ribose 5-phosphate (Ki 140 μM) and D-ribulose 5-phosphate (Ki 130 μM) were physiologically significant. A number of pentose phosphate pathway intermediates did show inhibitory activity towards the enzyme, which was however not deemed physiologically significant.
2. D-glucopyranose 6-phosphate + NADPH + H+ <=> D-sorbitol 6-phosphate + NADP+ (EC 1.1.1.200; ALDOSE-6-PHOSPHATE-REDUCTASE-NADPH-RXN)
   enzyme: sorbitol-6-phosphate dehydrogenase [Malus domestica], gene not recorded; inhibited by ADP (competitive), ATP (competitive); evidence: PMID 15449063, 7757342. Note: NADP-dependent sorbitol-6-phosphate dehydrogenase (aldose-6-phosphate reductase) purified from apple seedlings is a homodimeric enzyme able to catalyze the reversible conversion of glucose-6-phosphate (G6P) to sorbitol-6-phosphate (S6P). The purified enzyme (S6PDH) has a specific activity for sorbitol-6-phosphate production of 2.21 μmol.min^-1.mg^-1 protein. This value is much higher than that previously reported for the S6PDH of apple leaves. The enzyme did not react with sorbitol, glucose, glucose-1-phosphate, fructose-6-phosphate and NAD(H). This enzyme does not seem to have any requirement for any divalent cations. pH was important to enzyme activity: G6P reduction activity was high at pH ranging from 7 to 11, and moderate between 11 and 12. In contrast, S6P oxidation activity was very low at neutral pH, suggesting that S6PDH plays a role in sorbitol biosynthesis in vivo. While a variety of potential inhibitors were tested, only ATP and ADP were found to be strong competitive inhibitors of G6P reduction (with respective Ki values of 0.17 mM and 0.30 mM).
3. D-sorbitol 6-phosphate + H2O => D-sorbitol + phosphate (EC 3.1.3.50; SORBITOL-6-PHOSPHATASE-RXN)
   enzyme: sorbitol-6-phosphate phosphatase [Malus domestica], gene not recorded; inhibited by phosphate, fluoride, D-sorbitol (competitive), molybdate, vanadate. Note: A monomeric protein was isolated from fully developed leaves of 9-year-old apple trees (Borkh. cv Liberty). The protein was purified to homogeneity and shown to catalyze the conversion of sorbitol-6-phosphate to free sorbitol with a specific activity of 89.8 μmol.min^-1.mg^-1, and was therefore identified as sorbitol-6-phosphate phosphatase (SorPP). The enzyme was shown to have little affinity for substrates other than sorbitol-6-phosphate. Sorbitol was shown to act as a competitive inhibitor of SorPP activity with a Ki of 109 mM. Other soluble carbohydrates present in apple leaves (glucose, fructose and sucrose) tested were shown to have little effect on the enzyme's activity. Vanadate, molybdate and fluoride, known inhibitors of phosphatase activity, were also shown to act as potent inhibitors of SorPP. Pi on the other hand only had modest inhibitory effects.

Genes (2): GPIS, PGI1

Identifier: PWY-5054
Pathway class: Sorbitol Biosynthesis
Linked pathways: D-sorbitol -> D-sorbitol degradation I; β-D-fructofuranose 6-phosphate -> sucrose biosynthesis I (from photosynthesis) -> Calvin-Benson-Bassham cycle
Expected taxonomic range: Rosaceae
References: PMID 7757342

Summary:
General information: Sorbitol is a hexitol, an alditol found in higher plants. In Rosaceae plants, sorbitol is the main photoassimilate produced in the leaves from which it is translocated to sink tissues. Sorbitol synthesis shares a common hexose phosphate pool with sucrose synthesis, and it was recently shown in apple that synthesis pathways are not independent from one another. Indeed, sucrose-phosphate synthase was shown to be inhibited by D-sorbitol 6-phosphate, an intermediate in the biosynthesis pathway of sorbitol.
